B 3824
organism not stated, Comparative Toxicogenomics Database, MeSH C069620

Interactions in context:
- B 3824 binds to and results in decreased activity of BDKRB2 protein (PMID 1334354)
